Subunit: SYCE2
Organism: Homo sapiens

Complexes listed under this subunit:
SYCE2 x2, TEX12 x2 [PDB; PDB:6r17, PDB:6yqf]